# LJ-4517
Type: synthetic organic

Targets:
A2A receptor [ADORA2A] (antagonist; pKi 7.7; human; PMID 35977382)
A3 receptor [ADORA3] (antagonist; pKi 7.8; human; PMID 35977382)